Reaction: H(+) (MNXM1) + O2 (MNXM735438) + NADPH (MNXM738702) + cyclosporin A metabolite M21 (MNXM744615) = NADP(+) (MNXM5) + AM4N9 (cyclosporine) (MNXM744614) + H2O (WATER)
Mass and charge balanced.
Compounds:
- H(+) (MNXM1; mnx:PROTON), H, charge 1, SMILES [H+]
- O2 (MNXM735438; chebi:15379), O2, charge 0, SMILES O=O
- NADPH (MNXM738702; chebi:57783), C21H26N7O17P3, charge -4, SMILES NC(=O)C1=CN([C@@H]2O[C@H](COP(=O)([O-])OP(=O)([O-])OC[C@H]3O[C@@H](N4C=NC5=C4N=CN=C5N)[C@H](OP(=O)([O-])[O-])[C@@H]3O)[C@@H](O)[C@H]2O)C=CC1
- cyclosporin A metabolite M21 (MNXM744615; chebi:140171), C61H109N11O12, charge 0, SMILES C/C=C/C[C@@H](C)[C@@H](O)[C@H]1C(=O)N[C@@H](CC)C(=O)N(C)CC(=O)N[C@@H](CC(C)C)C(=O)N[C@@H](C(C)C)C(=O)N(C)[C@@H](CC(C)C)C(=O)N[C@@H](C)C(=O)N[C@H](C)C(=O)N(C)[C@@H](CC(C)C)C(=O)N(C)[C@@H](CC(C)C)C(=O)N(C)[C@@H](C(C)C)C(=O)N1C
- NADP(+) (MNXM5; chebi:58349), C21H25N7O17P3, charge -3, SMILES NC(=O)C1=CC=C[N+]([C@@H]2O[C@H](COP(=O)([O-])OP(=O)([O-])OC[C@H]3O[C@@H](N4C=NC5=C4N=CN=C5N)[C@H](OP(=O)([O-])[O-])[C@@H]3O)[C@@H](O)[C@H]2O)=C1
- AM4N9 (cyclosporine) (MNXM744614; biggM:am4n9cs), C61H109N11O13, charge 0, SMILES C/C=C/CC(C)C(O)C1C(=O)NC(CC)C(=O)N(C)CC(=O)NC(CC(C)C)C(=O)NC(C(C)C)C(=O)N(C)C(CC(C)C)C(=O)NC(C)C(=O)NC(C)C(=O)N(C)C(CC(C)CO)C(=O)N(C)C(CC(C)C)C(=O)N(C)C(C(C)C)C(=O)N1C
- H2O (WATER; mnx:WATER), H2O, charge 0, SMILES [H]O[H]

The same reaction in each source database:
- BiGG: H2O H2O + Nicotinamide adenine dinucleotide phosphate + AM4N9 (cyclosporine) = H+ + Nicotinamide adenine dinucleotide phosphate - reduced + O2 O2 + AM4N (cyclosporine)

Names: Oxidation of AM4N to AM4N9 in hepatocytes

Source identifiers: BiGG AM4N9CShr
MetaNetX MNXR154628
